EC 4.2.3.114: gamma-terpinene synthase

Class: Lyases (EC 4.-.-.-) > Carbon-oxygen lyases (EC 4.2.-.-) > Acting on phosphates (EC 4.2.3.-)
Reaction catalysed:
- (2E)-geranyl diphosphate = gamma-terpinene + diphosphate
Rhea reactions: (2E)-geranyl diphosphate = gamma-terpinene + diphosphate (RHEA:32559)
Comments:
- Isolated from Thymus vulgaris (thyme), Citrus limon (lemon), Citrus unshiu (satsuma) and Origanum vulgare (oregano).
- The reaction involves a 1,2-hydride shift.
- The 5-pro-S hydrogen of geranyl diphosphate is lost.
- Traces of several other monoterpenoids are formed in addition to gamma-terpinene.
Cofactors recorded on its proteins: Mn(2+) (11), Mg(2+) (11)
Pathways recorded on its proteins:
- Secondary metabolite biosynthesis; terpenoid biosynthesis (11)

Swiss-Prot proteins (11 in 9 organisms):
- Cannabis sativa (Hemp) (Marijuana): TPS33PK (A0A1V0QSF4)
- Citrus limon (Lemon) (Citrus medica var. limon): Q8L5K4
- Hedychium coronarium (White butterfly ginger-lily): TPS7 (W6HUT3)
- Origanum vulgare (Wild marjoram): TPS2 (E2E2P0)
- Solanum habrochaites (Wild tomato) (Lycopersicon hirsutum): TPS17 (G8H5N0)
- Solanum lycopersicum (Tomato) (Lycopersicon esculentum): TPS17 (G5CV52)
- Thymus caespititius (Cretan thyme) (Origanum caespititium): TPS2 (R4JND9), TPS2 (R4JGL8), TPS2 (R4JQT5)
- Thymus vulgaris (Thyme): TPS1 (A0A0M3Q1Q3)
- Zea mays (Maize): TPS26 (A0A1D6LTV0)
